SynGO synapse annotation of Ntn1
GO-CAM causal activity model. Organism: Mus musculus.
Rationale: Figure 1. Immunofluorescence and confocal microscopy showed Netrin-1 co-localized with PSD95 and VGLUT1 in mouse cultured cortical neurons at DIV21. note; data resolution is not sufficient to pinpoint the subcellular localization to within pre/post-synapse (or both), hence the annotation against more general "synapse" term. "To determine the proportion of synapses containing netrin-1 or DCC in vivo, we stained for netrin-1 and DCC in conjunction with presynaptic and postsynaptic markers in histological sections prepared from 21-d-old mouse (Fig. 1k,l). Staining for netrin-1 and DCC overlaps substantially with excitatory synapses. These findings indicate that readily detectable levels of netrin-1 and DCC are present at excitatory synapses in the rat and mouse cortex during the developmental period of synaptogenesis.". Experimental description: "For Fig. 1, k and l, P21 mouse brain was fixed by ..." rat anti-netrin-1 (R&D Systems)

Annotated activities:
1. activity of Ntn1 [PMID 24174661]
   occurs in: synapse (part of glutamatergic synapse (part of cerebral cortex)) [PMID 24174661]

Gene products: Ntn1